Operon: mnaT-ydcZ
Species: Escherichia coli K-12 MG1655
Database: RegulonDB 14.5
Location: 1517882-1518846, reverse strand
Promoter sequences: the transcription start is the capital letter

Genes in order:
1. mnaT (b1448): L-amino acid N-acyltransferase
2. ydcZ (b1447): putative transport protein YdcZ

Transcription units:
- mnaT, ydcZ. Weak evidence.
